Illustration of a simplified metabolic pathway and control of the by-product (threonine) synthesis for increased lysine production in bacteria
Synthetic biology and regulatory networks: where metabolic systems biology meets control engineering. Fei He, et al. J R Soc Interface. 2016 Apr;13(117):20151046. PMC4874428, F7

Illustration of a simplified metabolic pathway and control of the by-product (threonine) synthesis for increased lysine production in bacteria. A non-natural allosteric regulation of homoserine dehydrogenase in response to lysine was constructed to reduce the flux to by-product threonine. (Online version in colour.)
